One subsystem of iECD_1391, a genome-scale metabolic model of Escherichia coli BL21(DE3): 329 reactions and 243 genes (part 2 of 3).

- ATP [cytosol] + Sn-Glycero-3-phosphocholine [periplasm] + H2O [cytosol] → ADP [cytosol] + Sn-Glycero-3-phosphocholine [cytosol] + H+ [cytosol] + Phosphate [cytosol]. Sn-glycerol-3-phosphocholine transport via ABC system (periplasm), encoded by ugpA [ECD_03301] and ugpB [ECD_03302] and ugpC [ECD_03299] and ugpE [ECD_03300]. MetaNetX MNXR99873.
- ATP [cytosol] + Sn-Glycero-3-phospho-1-inositol [periplasm] + H2O [cytosol] → ADP [cytosol] + Sn-Glycero-3-phospho-1-inositol [cytosol] + H+ [cytosol] + Phosphate [cytosol]. Sn-glycerol-3-phosphoethanolamine transport via ABC system (periplasm), encoded by ugpA [ECD_03301] and ugpB [ECD_03302] and ugpC [ECD_03299] and ugpE [ECD_03300]. MetaNetX MNXR99887.
- ATP [cytosol] + Glycerophosphoserine [periplasm] + H2O [cytosol] → ADP [cytosol] + Glycerophosphoserine [cytosol] + H+ [cytosol] + Phosphate [cytosol]. Sn-glycerol-3-phosphoserine transport via ABC system (periplasm), encoded by ugpA [ECD_03301] and ugpB [ECD_03302] and ugpC [ECD_03299] and ugpE [ECD_03300]. MetaNetX MNXR99892.
- D-Glucose 6-phosphate [periplasm] + 2 Phosphate [cytosol] → D-Glucose 6-phosphate [cytosol] + 2 Phosphate [periplasm]. Glucose-6-phosphate transport via phosphate antiport (periplasm), encoded by uhpT [ECD_03550]. MetaNetX MNXR99913.
- L-Galactonate [periplasm] + H+ [periplasm] → L-Galactonate [cytosol] + H+ [cytosol]. L-galactonate transport via proton symport (periplasm), encoded by yjiZ [ECD_04233]. Rhea 28823, 28824; MetaNetX MNXR99958.
- D-Galactonate [periplasm] + H+ [periplasm] → D-Galactonate [cytosol] + H+ [cytosol]. D-galactonate transport via proton symport (periplasm), encoded by dgoT [ECD_03574]. Rhea 29836, 29838; MetaNetX MNXR99960.
- D-Galactarate [periplasm] + H+ [periplasm] ⇌ D-Galactarate [cytosol] + H+ [cytosol]. D-galactarte transport via proton symport, reversible (periplasm), encoded by gudP [ECD_02634] or garP [ECD_02992]. MetaNetX MNXR99962.
- D-Gluconate [periplasm] + H+ [periplasm] ⇌ D-Gluconate [cytosol] + H+ [cytosol]. D-gluconate transport via proton symport, reversible (periplasm), encoded by gntP [ECD_04190] or gntU [ECD_03287] or gntT [ECD_03267] or idnT [ECD_04131]. Rhea 28834, 28831; MetaNetX MNXR100209.
- Galactitol [periplasm] + Phosphoenolpyruvate [cytosol] → Galactitol 1-phosphate [cytosol] + Pyruvate [cytosol]. Galactitol transport via PEP:Pyr PTS (periplasm), encoded by gatA [ECD_02020] and gatB [ECD_02019] and gatC [ECD_02018] and ptsH [ECD_02315] and ptsI [ECD_02316]. MetaNetX MNXR100018.
- D-Glucarate [periplasm] + H+ [periplasm] ⇌ D-Glucarate [cytosol] + H+ [cytosol]. D-glucarate transport via proton symport, reversible (periplasm), encoded by garP [ECD_02992] or gudP [ECD_02634]. MetaNetX MNXR100221.
- D-Galacturonate [periplasm] + H+ [periplasm] ⇌ D-Galacturonate [cytosol] + H+ [cytosol]. D-galacturonate transport via proton symport, reversible (periplasm), encoded by exuT [ECD_02962]. MetaNetX MNXR100020.
- ATP [cytosol] + D-Galactose [periplasm] + H2O [cytosol] → ADP [cytosol] + D-Galactose [cytosol] + H+ [cytosol] + Phosphate [cytosol]. D-galactose transport via ABC system (periplasm) (EC 3.6.3.17), encoded by yjfF [ECD_04099] and ytfQ [ECD_04096] and ytfR [ECD_04097] and ytfT [ECD_04098]. MetaNetX MNXR100023.
- D-Galactose [periplasm] + H+ [periplasm] → D-Galactose [cytosol] + H+ [cytosol]. D-galactose transport in via proton symport (periplasm), encoded by galP [ECD_02773]. Rhea 29019, 29022; MetaNetX MNXR100026.
- D-Glucosamine 6-phosphate [periplasm] + 2 Phosphate [cytosol] → D-Glucosamine 6-phosphate [cytosol] + 2 Phosphate [periplasm]. D-Glucosamine 6-phosphate transport via phosphate antiport (periplasm), encoded by uhpT [ECD_03550]. MetaNetX MNXR100032.
- D-Glucuronate [periplasm] + H+ [periplasm] ⇌ D-Glucuronate [cytosol] + H+ [cytosol]. D-glucuronate transport via proton symport, reversible (periplasm), encoded by kdgT [ECD_03795] or exuT [ECD_02962]. Rhea 28956, 28958; MetaNetX MNXR100234.
- ATP [cytosol] + D-Glucose [periplasm] + H2O [cytosol] → ADP [cytosol] + D-Glucose [cytosol] + H+ [cytosol] + Phosphate [cytosol]. D-glucose transport via ABC system (periplasm) (EC 3.6.3.17), encoded by mglA [ECD_02078] and mglB and mglC [ECD_02077]. MetaNetX MNXR100236.
- D-Glucosamine [periplasm] + Phosphoenolpyruvate [cytosol] → D-Glucosamine 6-phosphate [cytosol] + Pyruvate [cytosol]. D-glucosamine transport via PEP:Pyr PTS (periplasm), encoded by manX [ECD_01787] and manY [ECD_01788] and manZ [ECD_01789] and ptsH [ECD_02315] and ptsI [ECD_02316]. MetaNetX MNXR100034.
- D-Glucose [periplasm] + Phosphoenolpyruvate [cytosol] → D-Glucose 6-phosphate [cytosol] + Pyruvate [cytosol]. D-glucose transport via PEP:Pyr PTS (periplasm), encoded by (crr [ECD_02317] and malX [ECD_01590] and ptsH [ECD_02315] and ptsI [ECD_02316]) or (crr [ECD_02317] and ptsG [ECD_01097] and ptsH [ECD_02315] and ptsI [ECD_02316]) or (manX [ECD_01787] and manY [ECD_01788] and manZ [ECD_01789] and ptsH [ECD_02315] and ptsI [ECD_02316]). MetaNetX MNXR100237.
- D-Glucose [periplasm] + H+ [periplasm] → D-Glucose [cytosol] + H+ [cytosol]. D-glucose transport in via proton symport (periplasm), encoded by galP [ECD_02773]. MetaNetX MNXR100238.
- ATP [cytosol] + L-Glutamate [periplasm] + H2O [cytosol] → ADP [cytosol] + L-Glutamate [cytosol] + H+ [cytosol] + Phosphate [cytosol]. L-glutamate transport via ABC system (periplasm) (EC 3.6.3.21), encoded by gltI [ECD_00623] and gltJ [ECD_00622] and gltK [ECD_00621] and gltL. Rhea 29038, 29035; MetaNetX MNXR100299.
- L-Glutamate [periplasm] + H+ [periplasm] ⇌ L-Glutamate [cytosol] + H+ [cytosol]. L-glutamate transport via proton symport, reversible (periplasm), encoded by gltP [ECD_03949]. MetaNetX MNXR100300.
- 4-Aminobutanoate [cytosol] + L-Glutamate [periplasm] ⇌ 4-Aminobutanoate [periplasm] + L-Glutamate [cytosol]. 4-aminobutyrate/glutamate antiport (periplasm), encoded by xasA [ECD_01450]. Rhea 28919, 28920; MetaNetX MNXR100276.
- 4-Aminobutanoate [periplasm] + H+ [periplasm] → 4-Aminobutanoate [cytosol] + H+ [cytosol]. 4-aminobutyrate transport in via proton symport (periplasm), encoded by gabP [ECD_02519]. Rhea 28916, 28917; MetaNetX MNXR94994.
- L-Glutamate [periplasm] + Sodium [periplasm] → L-Glutamate [cytosol] + Sodium [cytosol]. Na+/glutamate symport (periplasm), encoded by gltS [ECD_03511]. Rhea 29034, 29033; MetaNetX MNXR100285.
- ATP [cytosol] + L-Glutamine [periplasm] + H2O [cytosol] → ADP [cytosol] + L-Glutamine [cytosol] + H+ [cytosol] + Phosphate [cytosol]. L-glutamine transport via ABC system (periplasm) (EC 3.6.3.21), encoded by glnH [ECD_00778] and glnP [ECD_00777] and glnQ [ECD_00776]. Rhea 29895, 29897; MetaNetX MNXR100258.
- D-Glyceraldehyde [periplasm] ⇌ D-Glyceraldehyde [cytosol]. Glyceraldehyde facilitated diffusion (periplasm), encoded by glpF [ECD_03812]. MetaNetX MNXR100311.
- ATP [cytosol] + Glycine betaine [periplasm] + H2O [cytosol] → ADP [cytosol] + Glycine betaine [cytosol] + H+ [cytosol] + Phosphate [cytosol]. Glycine betaine transport via ABC system (periplasm), encoded by yehW [ECD_02058] and yehX [ECD_02059] and yehY [ECD_02060] and yehZ [ECD_02061]. Rhea 32784, 32785; MetaNetX MNXR100314.
- Glycine betaine [periplasm] + H+ [periplasm] → Glycine betaine [cytosol] + H+ [cytosol]. Glycine betaine transport via proton symport (periplasm), encoded by yeaV [ECD_01771] or proP [ECD_03982]. MetaNetX MNXR100315.
- ATP [cytosol] + Glycerol 2-phosphate [periplasm] + H2O [cytosol] → ADP [cytosol] + Glycerol 2-phosphate [cytosol] + H+ [cytosol] + Phosphate [cytosol]. Sn-Glycerol 2-phosphate transport via ABC system (periplasm), encoded by ugpA [ECD_03301] and ugpB [ECD_03302] and ugpC [ECD_03299] and ugpE [ECD_03300]. Rhea 34761, 34759; MetaNetX MNXR100318.
- ATP [cytosol] + Glycerol 3-phosphate [periplasm] + H2O [cytosol] → ADP [cytosol] + Glycerol 3-phosphate [cytosol] + H+ [cytosol] + Phosphate [cytosol]. Sn-Glycerol 3-phosphate transport via ABC system (periplasm) (EC 3.6.3.20), encoded by ugpA [ECD_03301] and ugpB [ECD_03302] and ugpC [ECD_03299] and ugpE [ECD_03300]. Rhea 21669, 21670; MetaNetX MNXR100320.
- Glycerol 3-phosphate [periplasm] + Phosphate [cytosol] → Glycerol 3-phosphate [cytosol] + Phosphate [periplasm]. Glycerol-3-phosphate : phosphate antiporter (periplasm), encoded by glpT [ECD_02166]. Rhea 29016, 29015; MetaNetX MNXR100321.
- (R)-Glycerate [periplasm] + H+ [periplasm] ⇌ (R)-Glycerate [cytosol] + H+ [cytosol]. D-glycerate transport via proton symport, reversible (periplasm), encoded by gudP [ECD_02634] or garP [ECD_02992]. MetaNetX MNXR100322.
- Glycolate [periplasm] + H+ [periplasm] ⇌ Glycolate [cytosol] + H+ [cytosol]. Glycolate transport via proton symport, reversible (periplasm), encoded by lldP [ECD_03461] or yghK [ECD_02843]. Rhea 29414, 29413; MetaNetX MNXR100334.
- Glycolate [periplasm] + Sodium [periplasm] → Glycolate [cytosol] + Sodium [cytosol]. Glycolate transport via sodium symport (periplasm), encoded by actP [ECD_03939]. MetaNetX MNXR100335.
- Guanosine [periplasm] + H+ [periplasm] → Guanosine [cytosol] + H+ [cytosol]. Guanosine transport in via proton symport (periplasm), encoded by nupG [ECD_02794]. MetaNetX MNXR100434.
- Glycerol [cytosol] ⇌ Glycerol [periplasm]. Glycerol transport via channel (periplasm), encoded by glpF [ECD_03812] (can also be spontaneous). Rhea 29676, 29678; MetaNetX MNXR100343.
- Glycine [periplasm] + H+ [periplasm] → Glycine [cytosol] + H+ [cytosol]. Glycine transport in via proton symport (periplasm), encoded by cycA [ECD_04080] or yeaV [ECD_01771]. Rhea 28901, 28902; MetaNetX MNXR100368.
- Glycine [periplasm] + H+ [periplasm] ⇌ Glycine [cytosol] + H+ [cytosol]. Glycine transport in via proton symport (periplasm), no gene assigned. Rhea 28901, 28902; MetaNetX MNXR100368.
- Glycine [periplasm] + Sodium [periplasm] → Glycine [cytosol] + Sodium [cytosol]. Glycine transport in via sodium symport (periplasm), encoded by yaaJ [ECD_00007]. MetaNetX MNXR100351.
- Guanine [periplasm] + H+ [periplasm] → Guanine [cytosol] + H+ [cytosol]. Guanine transport in via proton symport (periplasm), encoded by yicE [ECD_03512]. MetaNetX MNXR100466.
- Guanine [periplasm] ⇌ Guanine [cytosol]. Guanine transport via diffusion (periplasm), no gene assigned. MetaNetX MNXR100465.
- H2O [periplasm] ⇌ H2O [cytosol]. H2O transport via diffusion (periplasm), encoded by aqpZ [ECD_00880] (can also be spontaneous). Rhea 29668, 29669; MetaNetX MNXR98641.
- Hydrogen sulfide [cytosol] → Hydrogen sulfide [periplasm]. H2s transport (periplasm), spontaneous (no gene). MetaNetX MNXR100494.
- Hydrogen [periplasm] ⇌ Hydrogen [cytosol]. Hydrogen transport diffusion (periplasm), spontaneous (no gene). MetaNetX MNXR100495.
- 3-hydroxycinnamic acid [periplasm] + H+ [periplasm] ⇌ 3-hydroxycinnamic acid [cytosol] + H+ [cytosol]. 3-hydroxycinnamic acid transport via proton symport, reversible (periplasm), encoded by mhpT [ECD_00307]. MetaNetX MNXR100570.
- H+ [periplasm] + Hexanoate (n-C6:0) [periplasm] ⇌ H+ [cytosol] + Hexanoate (n-C6:0) [cytosol]. Hexanoate transport via proton symport, reversible (periplasm), encoded by atoE [ECD_02150]. MetaNetX MNXR100622.
- ATP [cytosol] + H2O [cytosol] + L-Histidine [periplasm] → ADP [cytosol] + H+ [cytosol] + L-Histidine [cytosol] + Phosphate [cytosol]. L-histidine transport via ABC system (periplasm) (EC 3.6.3.21), encoded by hisJ [ECD_02234] and hisM [ECD_02232] and hisP [ECD_02231] and hisQ [ECD_02233]. Rhea 29893, 29894; MetaNetX MNXR100644.
- H+ [periplasm] + L-Histidine [periplasm] ⇌ H+ [cytosol] + L-Histidine [cytosol]. L-histidine reversible transport via proton symport (periplasm), encoded by aroP [ECD_00111]. Rhea 37049, 37050; MetaNetX MNXR100645.
- H+ [periplasm] + L-Homoserine [cytosol] → H+ [cytosol] + L-Homoserine [periplasm]. L-homoserineserine efflux via proton symport, encoded by ybiF [ECD_00780] or rhtB [ECD_03703]. Rhea 29004, 29003; MetaNetX MNXR100676.
- H+ [periplasm] + L-Idonate [periplasm] ⇌ H+ [cytosol] + L-Idonate [cytosol]. L-idonate transport via proton symport, reversible (periplasm) (EC 3.6.3), encoded by idnT [ECD_04131]. Rhea 29572, 29573; MetaNetX MNXR100803.
- ATP [cytosol] + H2O [cytosol] + L-Isoleucine [periplasm] → ADP [cytosol] + H+ [cytosol] + L-Isoleucine [cytosol] + Phosphate [cytosol]. L-isoleucine transport via ABC system (periplasm), encoded by livF [ECD_03303] and livG [ECD_03304] and livH [ECD_03306] and livJ [ECD_03309] and livM [ECD_03305]. Rhea 29820, 29819; MetaNetX MNXR100821.
- H+ [periplasm] + L-Isoleucine [periplasm] ⇌ H+ [cytosol] + L-Isoleucine [cytosol]. L-isoleucine reversible transport via proton symport (periplasm), encoded by brnQ [ECD_00349]. MetaNetX MNXR100822.
- 3-(3-hydroxy-phenyl)propionate [periplasm] + H+ [periplasm] ⇌ 3-(3-hydroxy-phenyl)propionate [cytosol] + H+ [cytosol]. 3-(3-hydroxyphenyl)propionate transport via proton symport, reversible (periplasm), encoded by mhpT [ECD_00307]. Rhea 28910, 28907; MetaNetX MNXR100696.
- H+ [periplasm] + Indole [periplasm] ⇌ H+ [cytosol] + Indole [cytosol]. Indole transport via proton symport, reversible (periplasm), encoded by mtr [ECD_03028]. Rhea 29228, 29227; MetaNetX MNXR100835.
- Myo-Inositol [periplasm] + Sodium [periplasm] → Myo-Inositol [cytosol] + Sodium [cytosol]. Na+/myo-inositol symporter (periplasm), encoded by yidK [ECD_03563]. MetaNetX MNXR100840.
- H+ [periplasm] + Inosine [periplasm] → H+ [cytosol] + Inosine [cytosol]. Inosine transport in via proton symport (periplasm), encoded by nupG [ECD_02794]. Rhea 29965, 29964; MetaNetX MNXR100850.
- Hypoxanthine [periplasm] ⇌ Hypoxanthine [cytosol]. Hypoxanthine transport (periplasm), no gene assigned. MetaNetX MNXR100749.
- ATP [cytosol] + H2O [cytosol] + Isethionic acid [periplasm] → ADP [cytosol] + H+ [cytosol] + Isethionic acid [cytosol] + Phosphate [cytosol]. Isethionate transport via ABC system (periplasm), encoded by (tauA [ECD_00315] and tauB [ECD_00316] and tauC [ECD_00317]) or (ssuA [ECD_00940] and ssuB [ECD_00937] and ssuC [ECD_00938]). MetaNetX MNXR100880.
- ATP [cytosol] + H2O [cytosol] + KDO(2)-lipid IV(A) [cytosol] → ADP [cytosol] + H+ [cytosol] + KDO(2)-lipid IV(A) [periplasm] + Phosphate [cytosol]. KDO(2)-lipid IV A transport via ABC system (periplasm), encoded by msbA [ECD_00918]. Rhea 35248, 35249; MetaNetX MNXR100899.
- H+ [periplasm] + L-Lactate [periplasm] ⇌ H+ [cytosol] + L-Lactate [cytosol]. L-lactate reversible transport via proton symport (periplasm), encoded by lldP [ECD_03461] or yghK [ECD_02843]. Rhea 29418, 29415; MetaNetX MNXR101277.
- L-alanine-D-glutamate [periplasm] + H+ [periplasm] → L-alanine-D-glutamate [cytosol] + H+ [cytosol]. L-alanyl-D-glutamate transport in via proton symport (periplasm), encoded by ydgR [ECD_01604] or yhiP [ECD_03345] or yjdL [ECD_04001] or ybgH [ECD_00669]. Rhea 35123, 35126; MetaNetX MNXR101004.
- L-alanine-L-glutamate [periplasm] + H+ [periplasm] → L-alanine-L-glutamate [cytosol] + H+ [cytosol]. L-alanyl-L-glutamate transport in via proton symport (periplasm), encoded by ydgR [ECD_01604] or yhiP [ECD_03345] or yjdL [ECD_04001] or ybgH [ECD_00669]. Rhea 35131, 35132; MetaNetX MNXR101006.
- ATP [cytosol] + H2O [cytosol] + L-Leucine [periplasm] → ADP [cytosol] + H+ [cytosol] + L-Leucine [cytosol] + Phosphate [cytosol]. L-leucine transport via ABC system (periplasm), encoded by (livF [ECD_03303] and livG [ECD_03304] and livH [ECD_03306] and livJ [ECD_03309] and livM [ECD_03305]) or (livF [ECD_03303] and livG [ECD_03304] and livH [ECD_03306] and livK [ECD_03307] and livM [ECD_03305]). Rhea 29810, 29808; MetaNetX MNXR101054.
- H+ [periplasm] + L-Leucine [periplasm] ⇌ H+ [cytosol] + L-Leucine [cytosol]. L-leucine reversible transport via proton symport (periplasm), encoded by brnQ [ECD_00349]. MetaNetX MNXR101055.
- H+ [periplasm] + Lipoate [periplasm] → H+ [cytosol] + Lipoate [cytosol]. Lipoate transport via proton symport (periplasm), no gene assigned. MetaNetX MNXR101091.
- ATP [cytosol] + H2O [cytosol] + Maltotriose [periplasm] → ADP [cytosol] + H+ [cytosol] + Maltotriose [cytosol] + Phosphate [cytosol]. Maltotriose transport via ABC system (periplasm) (EC 3.6.3), encoded by malE [ECD_03906] and malF [ECD_03905] and malG [ECD_03904] and malK [ECD_03907]. MetaNetX MNXR101358.
- ATP [cytosol] + H2O [cytosol] + Maltotetraose [periplasm] → ADP [cytosol] + H+ [cytosol] + Maltotetraose [cytosol] + Phosphate [cytosol]. Maltotetraose transport via ABC system (periplasm) (EC 3.6.3), encoded by malE [ECD_03906] and malF [ECD_03905] and malG [ECD_03904] and malK [ECD_03907]. MetaNetX MNXR101360.
- ATP [cytosol] + H2O [cytosol] + Maltose [periplasm] → ADP [cytosol] + H+ [cytosol] + Maltose [cytosol] + Phosphate [cytosol]. Maltose transport via ABC system (periplasm) (EC 3.6.3.19), encoded by malE [ECD_03906] and malF [ECD_03905] and malG [ECD_03904] and malK [ECD_03907]. Rhea 22134, 22135; MetaNetX MNXR101362.
- Maltose [periplasm] + Phosphoenolpyruvate [cytosol] → Maltose 6'-phosphate [cytosol] + Pyruvate [cytosol]. Maltose transport via PEP:Pyr PTS (periplasm), encoded by crr [ECD_02317] and malX [ECD_01590] and ptsH [ECD_02315] and ptsI [ECD_02316]. MetaNetX MNXR101363.
- H+ [periplasm] + L-Lyxose [periplasm] → H+ [cytosol] + L-Lyxose [cytosol]. L-Lyxose transport via proton symport (periplasm), encoded by rhaT [ECD_03793]. MetaNetX MNXR101271.
- 2 H+ [periplasm] + D-Malate [periplasm] → 2 H+ [cytosol] + D-Malate [cytosol]. D-Malate transport via proton symport (2 H) (periplasm), encoded by dctA [ECD_03376]. Rhea 28715, 28716; MetaNetX MNXR101340.
- ATP [cytosol] + H2O [cytosol] + Maltohexaose [periplasm] → ADP [cytosol] + H+ [cytosol] + Maltohexaose [cytosol] + Phosphate [cytosol]. Maltohexaose transport via ABC system (periplasm), encoded by malE [ECD_03906] and malF [ECD_03905] and malG [ECD_03904] and malK [ECD_03907]. MetaNetX MNXR101353.
- ATP [cytosol] + H2O [cytosol] + Maltopentaose [periplasm] → ADP [cytosol] + H+ [cytosol] + Maltopentaose [cytosol] + Phosphate [cytosol]. Maltopentaose transport via ABC system (periplasm), encoded by malE [ECD_03906] and malF [ECD_03905] and malG [ECD_03904] and malK [ECD_03907]. MetaNetX MNXR101355.
- D-Mannose 6-phosphate [periplasm] + 2 Phosphate [cytosol] → D-Mannose 6-phosphate [cytosol] + 2 Phosphate [periplasm]. Mannose-6-phosphate transport via phosphate antiport (periplasm), encoded by uhpT [ECD_03550]. MetaNetX MNXR101384.
- 2(alpha-D-Mannosyl)-D-glycerate [periplasm] + Phosphoenolpyruvate [cytosol] → 2(alpha-D-Mannosyl-6-phosphate)-D-glycerate [cytosol] + Pyruvate [cytosol]. 2-O-alpha-mannosyl-D-glycerate transport via PEP:Pyr PTS (periplasm), encoded by hrsA [ECD_00690] and ptsH [ECD_02315] and ptsI [ECD_02316]. MetaNetX MNXR101394.
- D-Mannose [periplasm] + Phosphoenolpyruvate [cytosol] → D-Mannose 6-phosphate [cytosol] + Pyruvate [cytosol]. D-mannose transport via PEP:Pyr PTS (periplasm), encoded by manX [ECD_01787] and manY [ECD_01788] and manZ [ECD_01789] and ptsH [ECD_02315] and ptsI [ECD_02316]. MetaNetX MNXR101401.
- ATP [cytosol] + H2O [cytosol] + L-Methionine Sulfoxide [periplasm] → ADP [cytosol] + H+ [cytosol] + L-Methionine Sulfoxide [cytosol] + Phosphate [cytosol]. L-methionine S-oxide transport via ABC system (periplasm), no gene assigned. MetaNetX MNXR101482.
- ATP [cytosol] + H2O [cytosol] + Methanesulfonate [periplasm] → ADP [cytosol] + H+ [cytosol] + Methanesulfonate [cytosol] + Phosphate [cytosol]. Methanesulfonate transport via ABC system (periplasm), encoded by ssuA [ECD_00940] and ssuB [ECD_00937] and ssuC [ECD_00938]. MetaNetX MNXR101741.
- Nicotinate [periplasm] → Nicotinate [cytosol]. Nicotinic acid uptake (periplasm), no gene assigned. MetaNetX MNXR101808.
- ATP [cytosol] + H2O [cytosol] + L-methionine-R-sulfoxide [periplasm] → ADP [cytosol] + H+ [cytosol] + L-methionine-R-sulfoxide [cytosol] + Phosphate [cytosol]. L-methionine R-oxide transport via ABC system (periplasm), no gene assigned. MetaNetX MNXR138592.
- Methanol [periplasm] ⇌ Methanol [cytosol]. Methanol reversible transport via diffusion (periplasm), spontaneous (no gene). Rhea 34873, 34872; MetaNetX MNXR101464.
- ATP [cytosol] + H2O [cytosol] + D-Methionine [periplasm] → ADP [cytosol] + H+ [cytosol] + D-Methionine [cytosol] + Phosphate [cytosol]. D-methionine transport via ABC system (periplasm), encoded by metI [ECD_00197] and metN [ECD_00198] and metQ [ECD_00196]. Rhea 29770, 29767; MetaNetX MNXR101472.
- ATP [cytosol] + H2O [cytosol] + L-Methionine [periplasm] → ADP [cytosol] + H+ [cytosol] + L-Methionine [cytosol] + Phosphate [cytosol]. L-methionine transport via ABC system (periplasm), encoded by metI [ECD_00197] and metN [ECD_00198] and metQ [ECD_00196]. Rhea 29780, 29779; MetaNetX MNXR101489.
- NMN [periplasm] → NMN [cytosol]. NMN permease (periplasm), encoded by pnuC [ECD_00704]. Rhea 28485, 28483; MetaNetX MNXR101972.
- H2O [cytosol] + NMN [periplasm] → H+ [cytosol] + Nicotinamide [cytosol] + Alpha-D-Ribose 5-phosphate [cytosol]. NMN transport via NMN glycohydrolase (periplasm) (EC 3.2.2.14), no gene assigned. MetaNetX MNXR101974.
- 2 H+ [periplasm] + Orotate [periplasm] → 2 H+ [cytosol] + Orotate [cytosol]. Orotate transport via proton symport (2 H) (periplasm), encoded by dctA [ECD_03376]. Rhea 29349, 29348; MetaNetX MNXR102229.
- ATP [cytosol] + H2O [cytosol] + 1,2-didodecanoyl-sn-glycerol 3-phosphate [cytosol] → ADP [cytosol] + H+ [cytosol] + 1,2-didodecanoyl-sn-glycerol 3-phosphate [periplasm] + Phosphate [cytosol]. Phosphatidate transport via ABC system (n-C12:0, periplasm), encoded by msbA [ECD_00918]. MetaNetX MNXR102304.
- ATP [cytosol] + H2O [cytosol] + 1,2-ditetradecanoyl-sn-glycerol 3-phosphate [cytosol] → ADP [cytosol] + H+ [cytosol] + 1,2-ditetradecanoyl-sn-glycerol 3-phosphate [periplasm] + Phosphate [cytosol]. Phosphatidate transport via ABC system (n-C14:0, periplasm), encoded by msbA [ECD_00918]. MetaNetX MNXR102305.
- ATP [cytosol] + H2O [cytosol] + 1,2-ditetradec-7-enoyl-sn-glycerol 3-phosphate [cytosol] → ADP [cytosol] + H+ [cytosol] + 1,2-ditetradec-7-enoyl-sn-glycerol 3-phosphate [periplasm] + Phosphate [cytosol]. Phosphatidate transport via ABC system (n-C14:1, periplasm), encoded by msbA [ECD_00918]. MetaNetX MNXR102306.
- ATP [cytosol] + H2O [cytosol] + 1,2-dihexadecanoyl-sn-glycerol 3-phosphate [cytosol] → ADP [cytosol] + H+ [cytosol] + 1,2-dihexadecanoyl-sn-glycerol 3-phosphate [periplasm] + Phosphate [cytosol]. Phosphatidate transport via ABC system (n-C16:0, periplasm), encoded by msbA [ECD_00918]. MetaNetX MNXR102307.
- ATP [cytosol] + H2O [cytosol] + 1,2-dihexadec-9-enoyl-sn-glycerol 3-phosphate [cytosol] → ADP [cytosol] + H+ [cytosol] + 1,2-dihexadec-9-enoyl-sn-glycerol 3-phosphate [periplasm] + Phosphate [cytosol]. Phosphatidate transport via ABC system (n-C16:1, periplasm), encoded by msbA [ECD_00918]. MetaNetX MNXR102308.
- ATP [cytosol] + H2O [cytosol] + 1,2-dioctadecanoyl-sn-glycerol 3-phosphate [cytosol] → ADP [cytosol] + H+ [cytosol] + 1,2-dioctadecanoyl-sn-glycerol 3-phosphate [periplasm] + Phosphate [cytosol]. Phosphatidate transport via ABC system (n-C18:0, periplasm), encoded by msbA [ECD_00918]. MetaNetX MNXR102309.
- ATP [cytosol] + H2O [cytosol] + 1,2-dioctadec-11-enoyl-sn-glycerol 3-phosphate [cytosol] → ADP [cytosol] + H+ [cytosol] + 1,2-dioctadec-11-enoyl-sn-glycerol 3-phosphate [periplasm] + Phosphate [cytosol]. Phosphatidate transport via ABC system (n-C18:1, periplasm), encoded by msbA [ECD_00918]. MetaNetX MNXR102310.
- H+ [periplasm] + Phenylacetaldehyde [periplasm] ⇌ H+ [cytosol] + Phenylacetaldehyde [cytosol]. Phenylacetaldehyde reversible transport via proton symport (periplasm), no gene assigned. MetaNetX MNXR102313.
- ATP [cytosol] + H2O [cytosol] + Phosphatidylglycerol (didodecanoyl, n-C12:0) [cytosol] → ADP [cytosol] + H+ [cytosol] + Phosphatidylglycerol (didodecanoyl, n-C12:0) [periplasm] + Phosphate [cytosol]. Phosphatidylglycerol transport via ABC system (n-C12:0, periplasm), encoded by msbA [ECD_00918]. MetaNetX MNXR102516.
- ATP [cytosol] + H2O [cytosol] + Phosphatidylglycerol (ditetradecanoyl, n-C14:0) [cytosol] → ADP [cytosol] + H+ [cytosol] + Phosphatidylglycerol (ditetradecanoyl, n-C14:0) [periplasm] + Phosphate [cytosol]. Phosphatidylglycerol transport via ABC system (n-C14:0, periplasm), encoded by msbA [ECD_00918]. MetaNetX MNXR102517.
- ATP [cytosol] + H2O [cytosol] + Phosphatidylglycerol (ditetradec-7-enoyl, n-C14:1) [cytosol] → ADP [cytosol] + H+ [cytosol] + Phosphatidylglycerol (ditetradec-7-enoyl, n-C14:1) [periplasm] + Phosphate [cytosol]. Phosphatidylglycerol transport via ABC system (n-C14:1, periplasm), encoded by msbA [ECD_00918]. MetaNetX MNXR102518.
- ATP [cytosol] + H2O [cytosol] + Phosphatidylglycerol (dihexadecanoyl, n-C16:0) [cytosol] → ADP [cytosol] + H+ [cytosol] + Phosphatidylglycerol (dihexadecanoyl, n-C16:0) [periplasm] + Phosphate [cytosol]. Phosphatidylglycerol transport via ABC system (n-C16:0, periplasm), encoded by msbA [ECD_00918]. MetaNetX MNXR102519.
- ATP [cytosol] + H2O [cytosol] + Phosphatidylglycerol (dihexadec-9-enoyl, n-C16:1) [cytosol] → ADP [cytosol] + H+ [cytosol] + Phosphatidylglycerol (dihexadec-9-enoyl, n-C16:1) [periplasm] + Phosphate [cytosol]. Phosphatidylglycerol transport via ABC system (n-C16:1, periplasm), encoded by msbA [ECD_00918]. MetaNetX MNXR102520.
- ATP [cytosol] + H2O [cytosol] + Phosphatidylglycerol (dioctadecanoyl, n-C18:0) [cytosol] → ADP [cytosol] + H+ [cytosol] + Phosphatidylglycerol (dioctadecanoyl, n-C18:0) [periplasm] + Phosphate [cytosol]. Phosphatidylglycerol transport via ABC system (n-C18:0, periplasm), encoded by msbA [ECD_00918]. MetaNetX MNXR102521.
- ATP [cytosol] + H2O [cytosol] + Phosphatidylglycerol (dioctadec-11-enoyl, n-C18:1) [cytosol] → ADP [cytosol] + H+ [cytosol] + Phosphatidylglycerol (dioctadec-11-enoyl, n-C18:1) [periplasm] + Phosphate [cytosol]. Phosphatidylglycerol transport via ABC system (n-C18:1, periplasm), encoded by msbA [ECD_00918]. MetaNetX MNXR102524.
- ATP [cytosol] + H2O [cytosol] + Phosphatidylglycerophosphate (didodecanoyl, n-C12:0) [cytosol] → ADP [cytosol] + H+ [cytosol] + Phosphatidylglycerophosphate (didodecanoyl, n-C12:0) [periplasm] + Phosphate [cytosol]. Phosphatidylglycerophosphate transport via ABC system (n-C12:0, periplasm), encoded by msbA [ECD_00918]. MetaNetX MNXR102550.
- ATP [cytosol] + H2O [cytosol] + Phosphatidylglycerophosphate (ditetradecanoyl, n-C14:0) [cytosol] → ADP [cytosol] + H+ [cytosol] + Phosphatidylglycerophosphate (ditetradecanoyl, n-C14:0) [periplasm] + Phosphate [cytosol]. Phosphatidylglycerophosphate transport via ABC system (n-C14:0, periplasm), encoded by msbA [ECD_00918]. MetaNetX MNXR102551.
- ATP [cytosol] + H2O [cytosol] + Phosphatidylglycerophosphate (ditetradec-7-enoyl, n-C14:1) [cytosol] → ADP [cytosol] + H+ [cytosol] + Phosphatidylglycerophosphate (ditetradec-7-enoyl, n-C14:1) [periplasm] + Phosphate [cytosol]. Phosphatidylglycerophosphate transport via ABC system (n-C14:1, periplasm), encoded by msbA [ECD_00918]. MetaNetX MNXR102552.
- ATP [cytosol] + H2O [cytosol] + Phosphatidylglycerophosphate (dihexadecanoyl, n-C16:0) [cytosol] → ADP [cytosol] + H+ [cytosol] + Phosphatidylglycerophosphate (dihexadecanoyl, n-C16:0) [periplasm] + Phosphate [cytosol]. Phosphatidylglycerophosphate transport via ABC system (n-C16:0, periplasm), encoded by msbA [ECD_00918]. MetaNetX MNXR102553.
- ATP [cytosol] + H2O [cytosol] + Phosphatidylglycerophosphate (dihexadec-9-enoyl, n-C16:1) [cytosol] → ADP [cytosol] + H+ [cytosol] + Phosphatidylglycerophosphate (dihexadec-9-enoyl, n-C16:1) [periplasm] + Phosphate [cytosol]. Phosphatidylglycerophosphate transport via ABC system (n-C16:1, periplasm), encoded by msbA [ECD_00918]. MetaNetX MNXR102554.

Subsystem: Transport, Inner Membrane